Rapsn: innate immunity interactions
Curated in InnateDB. Organism: Mus musculus.

Rapsn physically interacts with Ctnnb1 (physical interaction). gst pull down, PMID 17428970